EC 1.18.6.2: vanadium-dependent nitrogenase (BRENDA)
Reaction: 12 reduced ferredoxin + 12 H+ + + 40 ATP + 40 H2O = 12 oxidized ferredoxin + 3 H2 + 2 NH3 + 40 ADP + 40 phosphate
Synonyms: NifB, vnfD, VnfDG, vnfG, vnfK, VnfY
BRENDA pathways: nitrate assimilation
KEGG pathways: Microbial metabolism in diverse environments; Nitrogen metabolism
MetaCyc pathways: nitrogen fixation I (ferredoxin)

Protein in Azotobacter chroococcum: vnfD (P15332), vnfK (P15334), vnfG (P15333) (P15332 i.e. subunit VnfD, P15334 i.e. subunit VnfK, P15333 i.e. subunit VnfG) [Dilworth 1992, Eady 1987, Eady 1988, Thorneley 1989, Dilworth 1993, Robson 1989]; studied in [Miller 1988]
Natural substrates and products in Azotobacter chroococcum: 12 reduced ferredoxin + 12 H+ + N2 + 40 ATP + 40 H2O -> 12 oxidized ferredoxin + 3 H2 + 2 NH3 + 40 ADP + 40 phosphate [Dilworth 1992, Eady 1988]; the efficiency of ATP hydrolysis coupled to substrate reduction (ATP/2e ratio) is 4.87 at 30°C during the reduction of protons to H2 and 7.16 during the reduction of N2 [Dilworth 1992]
Substrates and products in Azotobacter chroococcum: 12 reduced ferredoxin + 12 H+ + N2 + 40 ATP + 40 H2O -> 12 oxidized ferredoxin + 3 H2 + 2 NH3 + 40 ADP + 40 phosphate [Miller 1988, Thorneley 1989, Dilworth 1993]
Metals and ions in Azotobacter chroococcum: Iron (contains 2 mol of vanadium and 23 mol of iron per mol of protein) [Eady 1987]; Vanadium (contains 2 mol of vanadium and 23 mol of iron per mol of protein) [Eady 1987]; Iron (4 mol of iron per mol of iron-subunit) [Eady 1988]; Iron (enhanced low-temperature activity of vanadium-dependent nitrogenase is associated with the Fe protein of V nitrogenase) [Miller 1988]
Inhibitors (-) in Azotobacter chroococcum: MgADP (competitive) [Thorneley 1989]
Ki in Azotobacter chroococcum: 0.03 mM for MgADP (pH 7.2, 23°C) [Thorneley 1989]
KM in Azotobacter chroococcum: over the temperature range 30-45 degrees C the apparent Km for the reduction of N2 is the same, but increases from 30 to 58 kPa of N2 [Dilworth 1993]
Specific activity in Azotobacter chroococcum: 337 µmol/min/mg (formation of NH3, pH not specified in the publication, temperature not specified in the publication) [Eady 1988]; 1211 µmol/min/mg (evolution of H2 under argon atmosphere, pH not specified in the publication, temperature not specified in the publication) [Eady 1988]
Function in Azotobacter chroococcum: physiological function (a deletion in the VnfD, VnfG and VnfK gene cluster prevents V-dependent nitrogen fixation. A strain defective in both V-nitrogenase and Mo-nitrogenase (EC 1.18.6.1) structural genes shows no residual nitrogen fixing capacity) [Robson 1989]
Expression in Azotobacter chroococcum: genes for the three subunits vnJD (alpha), vnfG (delta) and vnfK (beta) are contiguous and form an operon whose transcription is repressed in response to ammonia [Robson 1989]
Subunits in Azotobacter chroococcum: x * 50000 plus x * 55000, SDS-PAGE [Eady 1987]; dimer (2 * 32000, SDS-PAGE, isolated iron-subunit) [Eady 1988]; x * 53793, subunit VnfD, x * 52724, subunit VnfK, x * 13274, subunit vnfG, calculated [Robson 1989]
Molecular weight in Azotobacter chroococcum: 210000 Da (gel filtration) [Eady 1987]; 62500 Da (gel filtration, iron-subunit) [Eady 1988]
pH optimum in Azotobacter chroococcum: 7.2 (assay at) [Thorneley 1989]
Temperature optimum in Azotobacter chroococcum: 30 °C [Miller 1988]; 23 °C (assay at) [Thorneley 1989]
Temperature range in Azotobacter chroococcum: 5 °C (2.4% of maximum activity, NH3-assay) [Miller 1988]; 10 °C (9.1% of maximum activity, NH3-assay) [Miller 1988]; 16 °C (30% of maximum activity, NH3-assay) [Miller 1988]; 45-50 °C (on increasing the temperature from 45 degrees C to 50 degrees C, little change occurrs in the rate of reduction of protons to H2. The rate of N2H4 production increases, but the rate of NH3 formation decreases 7fold. This selective loss of the ability to reduce N2 to NH3 is reversible) [Dilworth 1993]
Purification in Azotobacter chroococcum: purification of the iron-subint [Eady 1988]
Application in Azotobacter chroococcum: analysis (development of A method for removing other compounds which inhibit color development and for compensating for the interference produced by creatine. ThE method avoids time-consuming microdiffusion and routinely makes available the efficiency of ATP hydrolysis coupled to substrate reduction (ATP/2e ratio) with N2 as a reducible substrate) [Dilworth 1992]
Names used in Azotobacter chroococcum: vnfD (alpha-chain) [Dilworth 1992, Eady 1987, Eady 1988, Thorneley 1989, Dilworth 1993, Robson 1989]; vnfG (delta-chain) [Dilworth 1992, Eady 1987, Eady 1988, Thorneley 1989, Dilworth 1993, Robson 1989]; vnfK (beta-chain) [Dilworth 1992, Eady 1987, Eady 1988, Thorneley 1989, Dilworth 1993, Robson 1989]

Protein in Azotobacter vinelandii: studied in [Lee 2011, Sippel 2017a, Lee 2010]; vnfY (C1DI21) [Ruettimann-Johnson 2003]; vnfD (P16855) [Sippel 2017b]
Substrates and products in Azotobacter vinelandii: 12 reduced ferredoxin + 12 H+ + N2 + 40 ATP + 40 H2O -> 12 oxidized ferredoxin + 3 H2 + 2 NH3 + 40 ADP + 40 phosphate [Lee 2011]; CO + H+ + ATP -> C2H4 + C2H6 + C3H8 + H2O + H2 + phosphate [Lee 2011]; acetylene + H2 + ? -> ethylene + ? [Sippel 2017a]; CO + ATP + dithionite + ? -> ethene + ethane + propane + ? [Lee 2010]
Inhibitors (-) in Azotobacter vinelandii: H2 (CO-reduction by V-nitrogenase is inhibited by the addition of increasing amounts of H2) [Lee 2010]
Specific activity in Azotobacter vinelandii: 4930 µmol/min/mg (ethane formation, pH 7.4, 30°C) [Sippel 2017a]; 454000 µmol/min/mg (ethylene formation, pH 7.4, 30°C) [Sippel 2017a]
Function in Azotobacter vinelandii: physiological function (an insertion mutant in VnfY has 10fold less V-containing nitrogenase activity and exhibits a greatly diminished level of V label incorporation into the V-dependent dinitrogenase when compared to the wild-type. VnfY is involved in the biosynthesis or insertion of FeV-co into the V-containing dinitrogenase) [Ruettimann-Johnson 2003]
Molecular weight in Azotobacter vinelandii: 227300 Da (dynamic light scattering, heterotetramer NifD2K2) [Sippel 2017a]; 235300 Da (dynamic light scattering, VnfD2K2G2 heterohexamer) [Sippel 2017a]
Crystal structure in Azotobacter vinelandii: to 1.35 A resolution. The protein contains an additional alpha-helical subunit not present in molybdenum nitrogenase. The FeV cofactor (FeVco) is a [V:7Fe:8S:C] cluster with a homocitrate ligand to vanadium. It lacks one sulfide ion compared to FeMoco that is replaced by a bridging ligand, likely a my-1,3-carbonate. It fits into a pocket within the protein that is obstructed in molybdenum nitrogenase [Sippel 2017b]
Purification in Azotobacter vinelandii: protocols to isolate unmodified vanadium nitrogenase from molybdenum-depleted, actively nitrogen-fixing wild-type cells [Sippel 2017a]
Names used in Azotobacter vinelandii: VnfY [Ruettimann-Johnson 2003]; vnfD [Sippel 2017b]

Protein in Anabaena azotica: vnfDG (Q6TFK2) [Boison 2006]
Substrates and products in Anabaena azotica: enzym also forms ethane continuously at a rate of 2.1% of that of ethylene [Boison 2006]
Expression in Anabaena azotica: up-regulated (expression of vanadium-containing nitrogenase when under molybdenum deficiency) [Boison 2006]
Source tissue in Anabaena azotica: the vnf genes are strongly transcribed in cultures grown either in Mo-free medium, or in W-containing medium, and also weakly in Mo-containing medium [Boison 2006]
Names used in Anabaena azotica: VnfDG [Boison 2006]

Protein in Azotobacter chroococcum MCD1: vnfD (P15332), vnfK (P15334), vnfG (P15333) (P15332 i.e. subunit VnfD, P15334 i.e. subunit VnfK, P15333 i.e. subunit VnfG) [Dilworth 1992, Eady 1987, Eady 1988, Thorneley 1989, Dilworth 1993, Robson 1989]
Natural substrates and products in Azotobacter chroococcum MCD1: 12 reduced ferredoxin + 12 H+ + N2 + 40 ATP + 40 H2O -> 12 oxidized ferredoxin + 3 H2 + 2 NH3 + 40 ADP + 40 phosphate [Dilworth 1992, Eady 1988]; the efficiency of ATP hydrolysis coupled to substrate reduction (ATP/2e ratio) is 4.87 at 30°C during the reduction of protons to H2 and 7.16 during the reduction of N2 [Dilworth 1992]
Substrates and products in Azotobacter chroococcum MCD1: 12 reduced ferredoxin + 12 H+ + N2 + 40 ATP + 40 H2O -> 12 oxidized ferredoxin + 3 H2 + 2 NH3 + 40 ADP + 40 phosphate [Thorneley 1989, Dilworth 1993]

Protein in Trichormus variabilis: studied in [Lyons 1995]
Function in Trichormus variabilis: physiological function (a nifB mutant lacking a small Fe-S cluster that is a precursor of FeMo-co, is unable to grow diazotrophically, even in presence of vanadium, in the absence of molybdenum) [Lyons 1995]
Names used in Trichormus variabilis: NifB (cf. EC 1.18.6.1) [Lyons 1995]

Protein in Anabaena azotica FACHB-118: vnfDG (Q6TFK2) [Boison 2006]
Substrates and products in Anabaena azotica FACHB-118: enzym also forms ethane continuously at a rate of 2.1% of that of ethylene [Boison 2006]

Protein in Azotobacter vinelandii DJ: vnfY (C1DI21) [Ruettimann-Johnson 2003]

References:
[Dilworth 1992] Dilworth, M.; Eldridge, M.; Eady, R. Correction for creatine interference with the direct indophenol measurement of NH3 in steady-state nitrogenase assays (1992), Anal. Biochem., 207, 6-10 .
[Lee 2011] Lee, C.; Hu, Y.; Ribbe, M. Tracing the hydrogen source of hydrocarbons formed by vanadium nitrogenase (2011), Angew. Chem. Int. Ed. Engl., 50, 5545-5547 .
[Boison 2006] Boison, G.; Steingen, C.; Stal, L.J.; Bothe, H. The rice field cyanobacteria Anabaena azotica and Anabaena sp. CH1 express vanadium-dependent nitrogenase (2006), Arch. Microbiol., 186, 367-376 .
[Eady 1987] Eady, R.; Robson, R.; Richardson, T.; Miller, R.; Hawkins, M. The vanadium nitrogenase of Azotobacter chroococcum. Purification and properties of the VFe protein (1987), Biochem. J., 244, 197-207 .
[Eady 1988] Eady, R.; Richardson, T.; Miller, R.; Hawkins, M.; Lowe, D. The vanadium nitrogenase of Azotobacter chroococcum. Purification and properties of the Fe protein (1988), Biochem. J., 256, 189-196 .
[Miller 1988] Miller, R.; Eady, R. Molybdenum and vanadium nitrogenases of Azotobacter chroococcum. Low temperature favours N2 reduction by vanadium nitrogenase (1988), Biochem. J., 256, 429-432 .
[Thorneley 1989] Thorneley, R.; Bergström, N.; Eady, R.; Lowe, D. Vanadium nitrogenase of Azotobacter chroococcum. MgATP-dependent electron transfer within the protein complex (1989), Biochem. J., 257, 789-794 .
[Dilworth 1993] Dilworth, M.; Eldridge, M.; Eady, R. The molybdenum and vanadium nltrogenases of Azotobacter chroococcum Effect of elevated temperature on N2 reduction (1993), Biochem. J., 289, 395-400 .
[Robson 1989] Robson, R.; Woodley, P.; Pau, R.; Eady, R. Structural genes for the vanadium nitrogenase from Azotobacter chroococcum (1989), EMBO J., 8, 1217-1224 .
[Lyons 1995] Lyons, E.M.; Thiel, T. Characterization of nifB, nifS, and nifU genes in the cyanobacterium Anabaena variabilis NifB is required for the vanadium-dependent nitrogenase (1995), J. Bacteriol., 177, 1570-1575 .
[Ruettimann-Johnson 2003] Ruettimann-Johnson, C.; Rubio, L.; Dean, D.; Ludden, P. VnfY is required for full activity of the vanadium-containing dinitrogenase in Azotobacter vinelandii (2003), J. Bacteriol., 185, 2383-2386 .
[Sippel 2017a] Sippel, D.; Schlesier, J.; Rohde, M.; Trncik, C.; Decamps, L.; Djurdjevic, I.; Spatzal, T.; Andrade, S.L.; Einsle, O. Production and isolation of vanadium nitrogenase from Azotobacter vinelandii by molybdenum depletion (2017), J. Biol. Inorg. Chem., 22, 161-168 .
[Sippel 2017b] Sippel, D.; Einsle, O. The structure of vanadium nitrogenase reveals an unusual bridging ligand (2017), Nat. Chem. Biol., 13, 956-960 .
[Lee 2010] Lee, C.; Hu, Y.; Ribbe, M. Vanadium nitrogenase reduces CO (2010), Science, 329, 642 .